A KEGG ortholog group

Reactions catalysed:
UDP-glucose + 1,2-Diacyl-sn-glycerol <=> UDP + 3-D-Glucosyl-1,2-diacylglycerol (R02689)
3-D-Glucosyl-1,2-diacylglycerol + UDP-glucose <=> Diglucosyldiacylglycerol + UDP (R04377)

Pathways:
Glycerolipid metabolism (map00561)
Metabolic pathways (map01100)

Functional classification:
KEGG Orthology (KO) > Brite Hierarchies > Protein families: metabolism > Glycosyltransferases
Enzymes > 2. Transferases > 2.4  Glycosyltransferases > 2.4.1  Hexosyltransferases > 2.4.1.315  diglucosyl diacylglycerol synthase (1,6-linking)
Glycosyltransferases > Glycolipid biosynthesis > Glycoglycerolipid
Glycosyltransferases > Glycan extension > Glycolipid

Name of this ortholog: processive 1,2-diacylglycerol beta-glycosyltransferase
KEGG ortholog K19004
EC: 2.4.1.315, 2.4.1.-

Cross-references:
CAZy: GT2

References:
Andres E et al. Expression and characterization of a Mycoplasma genitalium glycosyltransferase in membrane glycolipid biosynthesis: potential target against mycoplasma infections. J Biol Chem 286:35367-79 (2011) doi:10.1074/jbc.M110.214148
